Text mining of the figure suggests these Homo sapiens genes: TLR3, MYD88, TBK1, TLR9, IRF3, IRAK4, TRAF6

Caption: What is the role of mTLR7 in the antiviral response? Many ssRNA viruses (including VSV and influenza viruses) engage host cell receptors that trigger endocytosis. Once within endosomes, these enveloped virions fuse with the membrane to release their capsids into the cytosol. However, maturation and acidification of the endosomal vesicle may damage some viral particles, leading to ssRNA release. Human TLR8 (hTLR8) and mouse TLR7 (mTLR7), which are only expressed within endosomal membranes, recognize ssRNA [especially poly(U) and poly(U/G) motifs in the case of hTLR8], which triggers activation. Their associated signaling pathways involve myeloid differentiation factor 88 (MyD88), IL-1 receptor-associated kinase 4 (IRAK4), and tumor necrosis factor receptor-associated factor 6 (TRAF6), which lead to NF-κB activation and inflammatory cytokine production. mTLR7 and hTLR8 might also activate a MyD88-independent pathway involving IFN regulatory factor 3 (IRF-3), or perhaps another IRF family member. This activation leads to the expression of type I IFNs. mTLR7 may also recognize ssRNA derived from viruses that release directly their capsids into the cytosol through plasma membrane fusion (data not shown). The mechanism by which ssRNA would find its way to the endosome in this case is not clear. TLRs 3 and 9 are also activated by viral nucleic acids: dsRNA- and DNA-bearing unmethylated CpG motifs, respectively.
Paper: TLR7: A new sensor of viral infection. K. Crozat, et al. Proc Natl Acad Sci U S A. 2004 May 4;101(18):6835-6836. PMC406426, Fig. 1
Pathway figure: What is the role of mTLR7 in the antiviral response? Many ssRNA viruses (including VSV and influenza viruses) engage host cell receptors that trigger endocytosis
